Ptprt (MGI:MGI:1321152)
Organism: Mus musculus
Type: Gene Ontology causal activity model

Annotated activities:
- Ptprt has alpha-actinin binding [direct assay: PMID 16973135]
- Ptprt has alpha-catenin binding [direct assay: PMID 16973135]
- Ptprt has beta-catenin binding [direct assay: PMID 16973135]
- Ptprt has cadherin binding; input Cdh1 [physical interaction: PMID 16973135]
- Ptprt has cadherin binding; input Cdh5 [physical interaction: PMID 16973135]
- Ptprt has cadherin binding; input Cdh2 [physical interaction: PMID 16973135]
- Ptprt has delta-catenin binding; input Ctnnd1 [physical interaction: PMID 16973135]
- Ptprt has gamma-catenin binding; input Jup [physical interaction: PMID 16973135]
- Ptprt acts causally upstream of or within protein dephosphorylation [direct assay: PMID 16973135]
- Ptprt has protein tyrosine phosphatase activity [mutant phenotype: PMID 16973135]
- Ptprt has thiolester hydrolase activity [direct assay: PMID 16973135]